# S-alkylcysteine N-acetyltransferase
KEGG ortholog K00680
Symbol: snaA
EC: 2.3.1.-

[Functional classification]
* KEGG Orthology (KO) > Not Included in Pathway or Brite > Unclassified: metabolism > Enzymes with EC numbers

[Genes in model organisms]
* Bacillus subtilis subsp. subtilis 168: ytmI

[Cross-references]
* COG: COG3153

[References]
* Hazra S et al. Cysteine Dealkylation in Bacillus subtilis by a Novel Flavin-Dependent Monooxygenase. Biochemistry 61:952-955 (2022) doi:10.1021/acs.biochem.2c00020
